Protoheme biosynthesis in Burkholderia pseudomallei (strain 668)

Class: Porphyrin-containing compound metabolism

Sub-pathway: protoheme from protoporphyrin-IX
Step 1 of 1: Ferrochelatase, gene hemH (BURPS668_3283), UniProt A3ND73, EC 4.98.1.1
  heme b + 2 H(+) = protoporphyrin IX + Fe(2+) [RHEA:22584]
  Location: Cytoplasm
  Evidence for the pathway: by sequence model
